Defective CYP19A1 causes AEXS

Organism: Homo sapiens
Source: Reactome R-HSA-5579030

Parent pathway: Metabolic disorders of biological oxidation enzymes

Aromatase (CYP19A1) catalyses the conversion of androstenedione (ANDST) to estrone (E1). Defects in CYP19A1 can cause aromatase excess syndrome (AEXS; MIM:139300) and aromatase deficiency (AROD; MIM:613546). Affected individuals cannot synthesise endogenous estrogens. In females the lack of estrogen leads to pseudohermaphroditism and progressive virilization at puberty, whereas in males pubertal development is normal (Bulun 2014).
Evidence (PubMed): 24485503

Steps:

Step 1. Defective CYP19A1 does not convert ANDST to E1
Aromatase (CYP19A1) catalyses the conversion of androstenedione (ANDST) to estrone (E1). Defects in CYP19A1 can cause aromatase excess syndrome (AEXS; MIM:139300) and aromatase deficiency (AROD; MIM:613546). Affected individuals cannot synthesise endogenous estrogens. In females the lack of estrogen leads to pseudohermaphroditism and progressive virilization at puberty, whereas in males pubertal development is normal. Mutations causing AEXS include C437Y, R375C, R365Q and E210K (Ito et al. 1993, Morishima et al. 1995, Carani et al. 1997, Maffei et al. 2004).
Failed reaction: it does not take place, and no products form. Normal inputs: 3 NADPH + 3 O2 + ANDST + 3 H+
Location: cytosol
Defective catalyst: CYP19A1 mutants [endoplasmic reticulum membrane], lacking its normal steroid hydroxylase activity
Where:
  ANDST = androst-4-ene-3,17-dione
  CYP19A1 mutants = any of CYP19A1 C437Y, CYP19A1 E210K, CYP19A1 R365Q, CYP19A1 R375C
Evidence (PubMed): 9211678, 14715828, 8265607, 8530621

Participating genes (1): CYP19A1